MNXR135667: reaction in the MetaNetX namespace

Reaction: 4,4',6,6'-Tetranitro-2,2'-azoxytoluene (MNXM1364132) = 2-hydroxylamino-4,6-dinitrotoluene (MNXM2475)
Not balanced or not checked.
Compounds:
- 4,4',6,6'-Tetranitro-2,2'-azoxytoluene (MNXM1364132; seedM:cpd15117), C14H10N6O9, charge 0, SMILES CC1=C(N=[N+]([O-])C2=CC([N+](=O)[O-])=CC([N+](=O)[O-])=C2C)C=C([N+](=O)[O-])C=C1[N+](=O)[O-]
- 2-hydroxylamino-4,6-dinitrotoluene (MNXM2475; chebi:19644), C7H7N3O5, charge 0, SMILES CC1=C([N+](=O)[O-])C=C([N+](=O)[O-])C=C1NO

The same reaction in each source database:
- ModelSEED rxn07828: 2-Hydroxylamino-4,6-dinitrotoluene = 4,4',6,6'-Tetranitro-2,2'-azoxytoluene
